MNXR163361: Acyl-CoA Oxidase

Reaction: dodecanoyl-CoA + ubiquinone-10 = (2E)-dodecenoyl-CoA + ubiquinol-10
Mass and charge balanced.

The same reaction in each source database:
- BiGG r1447 (Acyl-CoA Oxidase): Trans-Dodec-2-enoyl-CoA + Ubiquinol-10 = Ubiquinone-10 + Dodecanoyl-CoA (n-C12:0CoA)
- VMH r1447: ubiquinone-10 + Dodecanoyl-CoA (n-C12:0CoA) => Ubiquinol-10 + trans-Dodec-2-enoyl-CoA
